Source: MetaCyc pathway diagram

Processes:
1. H+ + 2 pyruvate => CO2 + (S)-2-acetolactate
   catalysed by: AHASI (IlvN, IlvB) (needs or is activated by Mg2+, FAD, thiamine diphosphate) (inhibited by val, leu, 2-oxobutanoate); acetohydroxy-acid synthase (IlvB, IlvN) (needs or is activated by a flavin, thiamine diphosphate, Mg2+) (inhibited by val, ile); acetolactate synthase / acetohydroxybutanoate synthase (IlvI, IlvH) (needs or is activated by Mg2+, FAD, thiamine diphosphate) (inhibited by leu, sulfometuron methyl, ile, val); BudB; Als; AHAS (IlvG, IlvM) (needs or is activated by thiamine diphosphate, FAD) (inhibited by glyoxylate, sulfometuron methyl); AHAS (IlvH, IlvB) (needs or is activated by thiamine diphosphate, FAD) (inhibited by (2R)-2,3-dihydroxy-3-methylbutanoate, ile, 3-methyl-2-oxobutanoate, val, leu)
2. (S)-2-acetolactate + A + H+ => A(H2) + diacetyl + CO2
3. NADH + diacetyl + H+ => (S)-acetoin + NAD+

This is the pathway pyruvate fermentation to (S)-acetoin

Identifier: PWY-6389
